Relations of Homo sapiens NFE2L3 in Comparative Toxicogenomics Database, through Pathway Commons
Pathway Commons computed the links between genes from records about chemicals. Many just mean that two genes share a chemical or a treatment in the cited papers.

NFE2L3 has its expression controlled by NOG [PMID 27188386].
NFE2L3 is affected by 17beta-estradiol [PMID 19484750, 25130429, 28960787, 31614463]; 2,3,7,8-tetrachlorodibenzodioxine [PMID 22574217, 24058054]; 5-fluorouracil [PMID 24737281]; Arsenic [PMID 32525701]; Copper [PMID 24690739]; L-ascorbic acid [PMID 25130429]; Lactic Acid [PMID 30851411]; N(alpha)-methyl-L-tryptophan [PMID 31054353]; O-methyleugenol [PMID 32234424]; Resveratrol [PMID 23557933, 25130429, 28960787]; S-(1,2-dichlorovinyl)-L-cysteine [PMID 35811015]; Vincristine [PMID 23649840]; Zinc deficiency [PMID 18593933]; acrylamide [PMID 32763439]; aflatoxin B1 [PMID 22100608]; aflatoxin M1 [PMID 30928695]; all-trans-retinoic acid [PMID 21934132, 23724009, 23830798]; aristolochic acid A [PMID 33212167]; azathioprine [PMID 22623647]; benzene [PMID 19162166]; benzo[a]pyrene [PMID 20106945, 21632981, 21839799, 27901495, 32234424]; benzo[a]pyrene diol epoxide I [PMID 20382639]; beta-naphthoflavone [PMID 32151702]; bis(2-ethylhexyl) phthalate [PMID 31163220]; butanal [PMID 26079696].
NFE2L3 is affected by copper(II) oxide [PMID 22077320]; copper(II) sulfate [PMID 19549813]; crocidolite asbestos [PMID 29523930]; cyclophosphamide [PMID 24356939]; cyclosporin A [PMID 20106945]; dicrotophos [PMID 28302478]; disodium selenite [PMID 18175754]; disulfiram [PMID 24690739]; dorsomorphin [PMID 27188386]; doxorubicin [PMID 29803840]; entinostat [PMID 27188386]; ethyl methanesulfonate [PMID 23649840]; herbicide [PMID 28711546]; hexachlorocyclohexane [PMID 24356939]; hydrogen peroxide [PMID 20044591]; indometacin [PMID 24737281]; lipopolysaccharide [PMID 35811015]; menadione [PMID 20044591]; methyl methanesulfonate [PMID 23649840]; methylmercury chloride [PMID 23179753]; nickel atom [PMID 25583101]; ochratoxin A [PMID 24356939]; phenylmercury acetate [PMID 27188386]; propanal [PMID 26079696]; quercetin [PMID 21632981].
NFE2L3 is affected by sunitinib [PMID 31533062]; temozolomide [PMID 31758290]; trichostatin A [PMID 24935251]; tunicamycin [PMID 22378314]; urethane [PMID 28818685]; valproic acid [PMID 23179753, 23527032, 24383497, 24935251, 25192806, 25979313 and 4 more]; vorinostat [PMID 27188386]; zoledronic acid [PMID 20977926].